Reaction: 1,2-Diacyl-sn-glycerol(16:0/18:0) + CDP-ethanolamine = Phosphatidylethanolamine(16:0/18:0) + CMP
Not balanced or not checked.

The same reaction in each source database:
- BiGG: CMP C9H12N3O8P + H+ + Phosphatidylethanolamine(16:0/18:0) = CDPethanolamine C11H19N4O11P2 + 1,2-Diacyl-sn-glycerol(16:0/18:0)

Names: CDP-ethanolamine: diacylglycerol ethanolamine phosphotransferase (16:0/18:0)

Source identifiers: BiGG ETHAPT_PALM_STC_c
MetaNetX MNXR156273
